Regulated entity: HOXC4
Type: protein
Organism: Homo sapiens
Identifier: P09017
Protein name: Homeobox protein Hox-C4

Curated causal relations that act on it:
1. KDM6A (Lysine-specific demethylase 6A) increases the expression of HOXC4 by transcriptional regulation.
  Evidence (PMID 24561908; Homo sapiens): Evidence for direct involvement of UTX in regulation of HOX gene activity was demonstrated through UTX knockdown experiments in HEK293T cells in which loss of UTX induced transcriptional repression of HOXA and HOXC clusters.